myo-Inositol 1,4,5-trisphosphate
Organism: Mus musculus

Receptors in cell-cell communication lists:
Itpr1 (Inositol 1,4,5-trisphosphate-gated calcium channel ITPR1): listed by MEBOCOST; metabolite receptor
Itpr2 (Inositol 1,4,5-trisphosphate-gated calcium channel ITPR2): listed by MEBOCOST; metabolite receptor
Itpr3 (Inositol 1,4,5-trisphosphate-gated calcium channel ITPR3): listed by MEBOCOST; metabolite receptor